Curated chemical-gene interactions, Comparative Toxicogenomics Database
Organism: Homo sapiens

The compound results in increased activity of protein:
- TRPA1, TRPV3 (PMID 29658714)
- ESRRG (PMID 31127318)

The compound binds to protein:
- ESR1 (PMID 12598185)
- ESR2 (PMID 12224631)

Interactions in context:
- [the compound co-treated with PK 11195] results in decreased activity of NR1I3 protein alternative form (PMID 20869355)

Compound: 4-ethylphenol (MeSH C042291)
